Dihydrolipoyllysine-residue succinyltransferase component of 2-oxoglutarate dehydrogenase complex (sucB, PA1586); also called 2-oxoglutarate dehydrogenase complex component E2, OGDC-E2, Dihydrolipoamide succinyltransferase component of 2-oxoglutarate dehydrogenase complex

Organism: Pseudomonas aeruginosa PAO1
General function: Involved in transferase activity, transferring acyl groups
Specific function: The 2-oxoglutarate dehydrogenase complex catalyzes the overall conversion of 2-oxoglutarate to succinyl-CoA and CO(2). It contains multiple copies of three enzymatic components:2- oxoglutarate dehydrogenase (E1), dihydrolipoamide succinyltransferase (E2) and lipoamide dehydrogenase (E3)

Reactions
Succinyl-CoA + Enzyme N6-(dihydrolipoyl)lysine <=> Coenzyme A + [Dihydrolipoyllysine-residue succinyltransferase] S-succinyldihydrolipoyllysine
Glutaryl-CoA + Enzyme N6-(dihydrolipoyl)lysine <=> Coenzyme A + [Dihydrolipoyllysine-residue succinyltransferase] S-glutaryldihydrolipoyllysine
a [2-oxoglutarate dehydrogenase E2 protein] N6-S-succinyldihydrolipoyl-L-lysine + Succinyl-CoA => a [2-oxoglutarate dehydrogenase E2 protein] N6-dihydrolipoyl-L-lysine + Coenzyme A
glycine + a tetrahydrofolate + NAD+ => a 5,10-methylene-tetrahydrofolate + ammonium + CO2 + NADH
pyruvate + coenzyme A + NAD+ => acetyl-CoA + CO2 + NADH
pyruvate + lipoamide => S-acetyldihydrolipoamide + CO2
acetyl-CoA + dihydrolipoamide <= S-acetyldihydrolipoamide + coenzyme A
2-oxoglutarate + coenzyme A + NAD+ => succinyl-CoA + CO2 + NADH
a [glycine-cleavage complex H protein] N6-aminomethyldihydrolipoyl-L-lysine + a tetrahydrofolate <=> a [glycine-cleavage complex H protein] N6-dihydrolipoyl-L-lysine + a 5,10-methylene-tetrahydrofolate + ammonium
glycine + a [glycine-cleavage complex H protein] N6-lipoyl-L-lysine + H+ <=> a [glycine-cleavage complex H protein] N6-aminomethyldihydrolipoyl-L-lysine + CO2
succinyl-lipoate + coenzyme A => succinyl-CoA + DIHYDROLIPOYL-OXO-GLUT-E2
2-oxoglutarate + a [2-oxoglutarate dehydrogenase E2 protein] N6-lipoyl-L-lysine + H+ => a [2-oxoglutarate dehydrogenase E2 protein] N6-S-succinyldihydrolipoyl-L-lysine + CO2
glycine + a tetrahydrofolate + NAD + => a 5,10-methylene-tetrahydrofolate + ammonium + CO 2 + NADH
pyruvate + coenzyme A + NAD + => acetyl-CoA + CO 2 + NADH
pyruvate + lipoamide => S-acetyldihydrolipoamide + CO 2
2-oxoglutarate + coenzyme A + NAD + => succinyl-CoA + CO 2 + NADH
glycine + a [glycine-cleavage complex H protein] N6-lipoyl-L-lysine + H + <=> a [glycine-cleavage complex H protein] N6-aminomethyldihydrolipoyl-L-lysine + CO 2
2-oxoglutarate + a [2-oxoglutarate dehydrogenase E2 protein] N6-lipoyl-L-lysine + H + => a [2-oxoglutarate dehydrogenase E2 protein] N6- S-succinyldihydrolipoyl-L-lysine + CO 2

Metabolites
alpha-Ketoglutarate; Carbon dioxide; Coenzyme A; Enzyme N6-(dihydrolipoyl)lysine; Glutaryl-CoA; Hydrogen ion; NAD; NADH; Oxoglutaric acid; Succinyl-CoA

Gene Ontology
Component: macromolecular complex; oxoglutarate dehydrogenase complex; protein complex
Function: acyltransferase activity; binding; catalytic activity; dihydrolipoyllysine-residue succinyltransferase activity; protein binding; S-acyltransferase activity; S-succinyltransferase activity; transferase activity; transferase activity, transferring acyl groups; transferase activity, transferring acyl groups other than amino-acyl groups
Process: acetyl-CoA catabolic process; acetyl-CoA metabolic process; cellular metabolic process; coenzyme metabolic process; cofactor metabolic process; metabolic process; tricarboxylic acid cycle